Pathway figure: Canonical hippo signaling pathway
Paper: The Role of Mst1 in Lymphocyte Homeostasis and Function. Jiali Cheng, et al. Front Immunol. 2018;9:149. PMC5807685, Figure 1
Text mining of the figure suggests these Homo sapiens genes: AMOT, SAV1, MST1, LATS1, LATS2, MOB1A, MOB1B, PATJ

Caption: Overview of the canonical hippo signaling pathway. Signals such as mechanical stress, and GPCR can activate Mst1/2, bound with Sav1 through the SARAH domain. The activated Mst1/2 kinases phosphorylate and activate Lats1/2, which can interact with YAP through their respective PPxY and WW domains. Lats1/2 then phosphorylate YAP, which traps it in the cytoplasm upon binding to 14-3-3. This results in the loss of YAP function, which is involved in promoting the transcription of cell proliferation-related genes.
